# Sedlin
Organism: Homo sapiens
Source: UniProt family, subfamily

Members (3):
TRAPPC2, TRAPPC2B, TRAPPC2L